Text mining of the figure suggests these Homo sapiens genes: TG, ADAM17, IRS1

Caption: A flow diagram demonstrating the effect of administration of HF and streptozotocin on the production of ROS and modulation of GLUT4, PDX-1, SIRT1, ADAM17, and JNK pathways, highlighting their role in regulating glucose homeostasis, β cell dysfunction, modulating insulin signaling pathway inflammation, and insulin resistance (red arrows show the upregulation, the green arrow shows the inhibition, and black arrows show the downregulation)
Paper: Distachionate and Its Nanocomposites Modulate Oxidative
Stress, Inflammation, and Diabetes-Related Genes in High-Fructose/Streptozotocin
Model. S. Mariam Raza, et al. ACS Omega. 2025 Jul 23;10(30). PMC12332556, F11
Pathway figure: Distachionate and Its Nanocomposites Modulate Oxidative Stress, Inflammation, and Diabetes-Related Genes in High-Fructose/Streptozotocin Model
